Fndc1 (MGI:MGI:1915905)
GO-CAM causal activity model. Organism: Mus musculus.

Annotated activities:
- Fndc1 has no recorded molecular function [no data found: GO_REF:0000015]
- Fndc1 acts causally upstream of or within positive regulation of cardiac muscle cell apoptotic process [sequence orthology: PMID 19723622]
- Fndc1 acts causally upstream of or within positive regulation of protein phosphorylation [sequence orthology: PMID 19723622]
- Fndc1 acts causally upstream of or within regulation of protein transport [sequence orthology: PMID 19723622]
- Fndc1 acts causally upstream of or within cellular response to hypoxia [sequence orthology: PMID 19723622]
Other statements:
- Fndc1 (located in cell-cell junction) [sequence orthology: PMID 19723622]
- Fndc1 (located in cytoplasm) [sequence orthology: PMID 19723622]
- Fndc1 (located in mitochondrial membrane) [sequence orthology: PMID 19723622]
- Fndc1 (located in plasma membrane) [sequence orthology: PMID 19723622]